MNXR182455: 4-methylsterol monooxygenase

Reaction: 3 NADH + 4alpha-methylzymosterol + 2 H(+) + 3 O2 = 4alpha-carboxyzymosterol + 3 NAD(+) + 4 H2O
Mass and charge balanced.
Compounds:
- NADH (MNXM10; chebi:57945), C21H27N7O14P2, charge -2, SMILES NC(=O)C1=CN([C@@H]2O[C@H](COP(=O)([O-])OP(=O)([O-])OC[C@H]3O[C@@H](N4C=NC5=C4N=CN=C5N)[C@H](O)[C@@H]3O)[C@@H](O)[C@H]2O)C=CC1
- 4alpha-methylzymosterol (MNXM1104216; chebi:1949), C28H46O, charge 0, SMILES CC(C)=CCC[C@@H](C)[C@H]1CC[C@H]2C3=C(CC[C@]12C)[C@@]1(C)CC[C@H](O)[C@@H](C)[C@@H]1CC3
- H(+) (MNXM1; mnx:PROTON), H, charge 1, SMILES [H+]
- O2 (MNXM735438; chebi:15379), O2, charge 0, SMILES O=O
- 4alpha-carboxyzymosterol (MNXM739474; chebi:143575), C28H43O3, charge -1, SMILES CC(C)=CCC[C@@H](C)[C@H]1CC[C@H]2C3=C(CC[C@]12C)[C@@]1(C)CC[C@H](O)[C@@H](C(=O)[O-])[C@@H]1CC3
- NAD(+) (MNXM8; chebi:57540), C21H26N7O14P2, charge -1, SMILES NC(=O)C1=CC=C[N+]([C@@H]2O[C@H](COP(=O)([O-])OP(=O)([O-])OC[C@H]3O[C@@H](N4C=NC5=C4N=CN=C5N)[C@H](O)[C@@H]3O)[C@@H](O)[C@H]2O)=C1
- H2O (WATER; mnx:WATER), H2O, charge 0, SMILES [H]O[H]
EC numbers: 1.14.13.72 (Transferred entry: 1.14.18.9)

The same reaction in each source database:
- ModelSEED rxn37750 (4-methylsterol monooxygenase; RXN-13709.c.araexp.NAD_NADH): 3 NADH + 3 O2 + 2 H+ + 4-methylzymosterol = 4 H2O + 3 NAD + 4alpha-carboxy-5alpha-cholesta-8,24-dien-3beta-ol
